Nitrate reduction (denitrification) in Synechocystis sp. (strain ATCC 27184 / PCC 6803 / Kazusa)

Class: Nitrogen metabolism

Sub-pathway: dinitrogen from nitrate
Step 1 of 4: Nitrate reductase, gene narB (sll1454), UniProt P73448, EC 1.7.5.1
  nitrate + a quinol = a quinone + nitrite + H2O [RHEA:56144]
  Cofactors: [4Fe-4S] cluster, Mo-bis(molybdopterin guanine dinucleotide)
